Ubiquinone biosynthesis in Paramagnetospirillum magneticum (strain ATCC 700264 / AMB-1) (Magnetospirillum magneticum)

Class: Cofactor biosynthesis

Member: Ubiquinone biosynthesis O-methyltransferase, gene ubiG (amb1611), UniProt Q2W6W0, EC 2.1.1.222, 2.1.1.64
  a 3-demethylubiquinol + S-adenosyl-L-methionine = a ubiquinol + S-adenosyl-L-homocysteine + H(+) [RHEA:44380]
  a 3-(all-trans-polyprenyl)benzene-1,2-diol + S-adenosyl-L-methionine = a 2-methoxy-6-(all-trans-polyprenyl)phenol + S-adenosyl-L-homocysteine + H(+) [RHEA:31411]
  Function: O-methyltransferase that catalyzes the 2 O-methylation steps in the ubiquinone biosynthetic pathway.
  Evidence for the pathway: by sequence model
